Pathway: L-histidine biosynthesis
Organism: Pseudomonas putida (strain W619)

Class: Amino-acid biosynthesis

Sub-pathway: L-histidine from 5-phospho-alpha-D-ribose 1-diphosphate
Step 1 of 9: ATP phosphoribosyltransferase, gene hisG (PputW619_4250), UniProt B1JBC2, EC 2.4.2.17
  1-(5-phospho-beta-D-ribosyl)-ATP + diphosphate = 5-phospho-alpha-D-ribose 1-diphosphate + ATP [RHEA:18473]
  Location: Cytoplasm
  Evidence for the pathway: by sequence model
Step 1 of 9: ATP phosphoribosyltransferase regulatory subunit, gene hisZ (PputW619_4681), UniProt B1JAD0
  Location: Cytoplasm
  Function: Required for the first step of histidine biosynthesis. May allow the feedback regulation of ATP phosphoribosyltransferase activity by histidine.
  Evidence for the pathway: by sequence model
Step 2 of 9: Phosphoribosyl-ATP pyrophosphatase, gene hisE (PputW619_0450), UniProt B1J2S4, EC 3.6.1.31
  1-(5-phospho-beta-D-ribosyl)-ATP + H2O = 1-(5-phospho-beta-D-ribosyl)-5'-AMP + diphosphate + H(+) [RHEA:22828]
  Location: Cytoplasm
  Evidence for the pathway: by sequence model
Step 3 of 9: Phosphoribosyl-AMP cyclohydrolase, gene hisI (PputW619_0451), UniProt B1J2S5, EC 3.5.4.19
  1-(5-phospho-beta-D-ribosyl)-5'-AMP + H2O = 1-(5-phospho-beta-D-ribosyl)-5-[(5-phospho-beta-D-ribosylamino)methylideneamino]imidazole-4-carboxamide [RHEA:20049]
  Cofactors: Mg(2+), Zn(2+)
  Location: Cytoplasm
  Function: Catalyzes the hydrolysis of the adenine ring of phosphoribosyl-AMP.
  Evidence for the pathway: by sequence model
Step 4 of 9: 1-(5-phosphoribosyl)-5-[(5-phosphoribosylamino)methylideneamino] imidazole-4-carboxamide isomerase, gene hisA (PputW619_4916), UniProt B1JED2, EC 5.3.1.16
  1-(5-phospho-beta-D-ribosyl)-5-[(5-phospho-beta-D-ribosylamino)methylideneamino]imidazole-4-carboxamide = 5-[(5-phospho-1-deoxy-D-ribulos-1-ylimino)methylamino]-1-(5-phospho-beta-D-ribosyl)imidazole-4-carboxamide [RHEA:15469]
  Location: Cytoplasm
  Evidence for the pathway: by sequence model
Step 5 of 9: Imidazole glycerol phosphate synthase subunit HisF, gene hisF (PputW619_4915), UniProt B1JED1, EC 4.3.2.10
  5-[(5-phospho-1-deoxy-D-ribulos-1-ylimino)methylamino]-1-(5-phospho-beta-D-ribosyl)imidazole-4-carboxamide + L-glutamine = D-erythro-1-(imidazol-4-yl)glycerol 3-phosphate + 5-amino-1-(5-phospho-beta-D-ribosyl)imidazole-4-carboxamide + L-glutamate + H(+) [RHEA:24793]
  Location: Cytoplasm
  Evidence for the pathway: by sequence model
Step 6 of 9: Imidazoleglycerol-phosphate dehydratase, gene hisB (PputW619_4919), UniProt B1JED5, EC 4.2.1.19
  D-erythro-1-(imidazol-4-yl)glycerol 3-phosphate = 3-(imidazol-4-yl)-2-oxopropyl phosphate + H2O [RHEA:11040]
  Location: Cytoplasm
  Evidence for the pathway: by sequence model
Step 7 of 9: Histidinol-phosphate aminotransferase, gene hisC (PputW619_4248), UniProt B1JBC0, EC 2.6.1.9
  L-histidinol phosphate + 2-oxoglutarate = 3-(imidazol-4-yl)-2-oxopropyl phosphate + L-glutamate [RHEA:23744]
  Cofactors: pyridoxal 5'-phosphate
  Evidence for the pathway: by sequence model
